Pathway figure: Conjugated Bile Acid Activated S1P Receptor 2 Is a Key Regulator of Sphingosine Kinase 2 and Hepatic Gene Expression
Paper: Conjugated Bile Acid Activated S1P Receptor 2 Is a Key Regulator of Sphingosine Kinase 2 and Hepatic Gene Expression. Masayuki Nagahashi, et al. Hepatology. ;61(4):1216-1226. PMC4376566, F8

Caption: CBA returning from the intestines following a meal activates S1PR2. Activation of this GPCR then activates nuclear SphK2 via cell signaling pathways increasing the levels of S1P in the nucleus. Nuclear S1P inhibits specific histone deacetylases (HDACs) causing an increase in acetylation of histones and up-regulation of genes encoding nuclear receptors and enzymes involved in nutrient metabolism. This CBA-activated nutrient signaling pathway is hypothesized to allow the liver to be more efficient in metabolizing a bolus of incoming nutrients allowing the liver to maintain “nutrient homeostasis”.
